Reaction catalysed:
- 7-deoxyloganetin + UDP-alpha-D-glucose = 7-deoxyloganin + UDP + H(+)
Rhea reactions: 7-deoxyloganetin + UDP-alpha-D-glucose = 7-deoxyloganin + UDP + H(+) (RHEA:39899)

Swiss-Prot proteins (2 in 2 organisms):
- Catharanthus roseus (Madagascar periwinkle) (Vinca rosea): UGT85A23 (F8WLS6)
- Gardenia jasminoides (Cape jasmine) (Gardenia augusta): UGT85A24 (F8WKW1)

This is EC 2.4.1.324, 7-deoxyloganetin glucosyltransferase.
Other names: UGT85A24
Class: Transferases (EC 2.-.-.-) > Glycosyltransferases (EC 2.4.-.-) > Hexosyltransferases (EC 2.4.1.-)
Comments:
- Isolated from the plants Catharanthus roseus (Madagascar periwinkle) and Gardenia jasminoides (cape jasmine).
- With Gardenia it also acts on genipin.
- Involved in loganin and secologanin biosynthesis.
- Does not react with 7-deoxyloganetate. cf. EC 2.4.1.323.
